Organism: Homo sapiens
Source: SignaLink pathway

Members (27):
1. BCL10, BTRC, CARD11, CHUK, CUL1, FBXW11, FKBP1A, FYN, HRAS, IKBKB, IKBKG, KRAS, LYN, MALT1, MAP3K7, NCK1, NFATC2, NFKB1, NFKBIA, NFKBIB, NRAS, PIK3R1, PTPN6, RASGRP1, SOS1, SYK, VAV1

Category: B-cell receptor